Organism: Homo sapiens
Source: CORUM
Purification: two hybrid
Reference: PMID 7478990

Subunits (2):
- NCBP1 (nuclear cap binding protein subunit 1): Nuclear cap-binding protein subunit 1
- NECAB3 (N-terminal EF-hand calcium binding protein 3): N-terminal EF-hand calcium-binding protein 3

Complex: NCBP-NIP1 complex
Functions: RNA cap binding; nucleus
